Pathway: glycine biosynthesis
Organism: Desulforapulum autotrophicum (strain ATCC 43914 / DSM 3382 / VKM B-1955 / HRM2) (Desulfobacterium autotrophicum)

Class: Amino-acid biosynthesis

Sub-pathway: glycine from L-serine
Step 1 of 1: Serine hydroxymethyltransferase, gene glyA (HRM2_31300), UniProt C0QKX3, EC 2.1.2.1
  (6R)-5,10-methylene-5,6,7,8-tetrahydrofolate + glycine + H2O = (6S)-5,6,7,8-tetrahydrofolate + L-serine [RHEA:15481]
  Cofactors: pyridoxal 5'-phosphate
  Location: Cytoplasm
  Evidence for the pathway: by sequence model
